MNXR159971: O-antigen group O:45 polymerase yielding a long O antigen chain length (25 repeat units)

Reaction: Periplasmic O antigen group O:45 polysaccharide with a long chain length (25 repeat units) + 24 undecaprenyl diphosphate = 25 Cytoplasmic O antigen group O:45 repeat unit on undecaprenyl diphosphate carrier
Not balanced or not checked.
Compounds:
- Periplasmic O antigen group O:45 polysaccharide with a long chain length (25 repeat units) (MNXM1092349; biggM:OA45__L)
- undecaprenyl diphosphate (MNXM1364680; chebi:53042), C55H92O7P2, charge 0, SMILES CC(C)=CCCC(C)=CCCC(C)=CCCC(C)=CCCC(C)=CCCC(C)=CCCC(C)=CCCC(C)=CCCC(C)=CCCC(C)=CCCC(C)=CCOP(=O)(O)OP(=O)(O)O
- Cytoplasmic O antigen group O:45 repeat unit on undecaprenyl diphosphate carrier (MNXM1094382; biggM:udcdpglcnac_b1_3_gal_a1_2_fuc_b1_4_rib_a1_3_fucac_b1_4_glc)

The same reaction in each source database:
- BiGG OA45PL (O-antigen group O:45 polymerase yielding a long O antigen chain length (25 repeat units)): 24 Undecaprenyl diphosphate + Periplasmic O antigen group O:45 polysaccharide with a long chain length (25 repeat units) = 25 Cytoplasmic O antigen group O:45 repeat unit on undecaprenyl diphosphate carrier
